An enzyme

Reaction:
Hydrolysis of (1->6)-alpha-D-glucosidic linkages in polysaccharides, to remove successive isomaltose units from the non-reducing ends of the chains

This enzyme is glucan 1,6-alpha-isomaltosidase.
EC 3.2.1.94
Class: Hydrolases > Glycosylases > Glycosidases, i.e. enzymes that hydrolyse O- and S-glycosyl compounds
Systematic name: 6-alpha-D-glucan isomaltohydrolase
Also called: exo-isomaltohydrolase; isomalto-dextranase; isomaltodextranase; G2-dextranase; 1,6-alpha-D-glucan isomaltohydrolase

Comment:
Optimum activity is on those 1,6-alpha-D-glucans containing 6, 7 and 8 glucose units; those containing 3, 4 and 5 glucose units are hydrolysed at slower rates.

Orthologs:
glucan 1,6-alpha-isomaltosidase (g2d, K20847)

History:
EC 3.2.1.94 created 1976

References:
Sawai T et al. A bacterial dextranase releasing only isomaltose from dextrans. J Biochem 75:105-12 (1974) PMID:4826536
Sawai T and Niwa Y. Transisomaltosylation activity of a bacterial isomaltodextranase. Agric Biol Chem 39:1077-1083 (1975)
